Physiopathology of JCPyV in the brain
Human Polyomavirus JCPyV and Its Role in Progressive Multifocal Leukoencephalopathy and Oncogenesis. Luis Del Valle, et al. Front Oncol. 2019;9:711. PMC6694743, Figure 6

Physiopathology of JCPyV in the brain. JCPyV enter the brain and infects both phenotypes of glial cells, oligodendrocytes and astrocytes, which results in the activation of the normally dormant protein Survivin, which results in the inhibition of apoptosis, a mechanism to dispose of virally infected cells. In oligodendrocytes, permissive to active infection, this allows time for JCPyV to complete its life cycle, which results in active viral replication in the nuclei, the formation of inclusion bodies, and the lytic destruction of the myelin producing cells end in Progressive Multifocal Leukoencephalopathy. In astrocytes, where the infection is abortive, no viral replication takes, but the viral oncoprotein T-Antigen is expressed. T-Antigen binds and inactivates p53 and pRb, crucial tumor suppressors and can affect important cell cycle regulator pathways, including the Wnt signaling pathway, resulting in the activation of c-Myc. Infection with JCPyV also causes DNA damage, and by binding to IRS-1, the downstream protein if the IGF-1 pathway, it inhibits faithful DNA repair, forcing cells to repair their DNA via non-homologous end-joining, which results in mutations. All these are contributing factors of cellular transformation, which in certain individuals may results in the development of brain tumors.

Automatic matches of the figure's words to Homo sapiens gene names (unchecked): NF1, SP1, HIF1A, EGR1, IRS1
